Aldehyde dehydrogenase family 3 member B1 (gene ALDH3B1, UniProt P43353, HMDBP00542, locus 11q13); also called Aldehyde dehydrogenase 7, SubName: Aldehyde dehydrogenase 3B1, SubName: cDNA FLJ77312, highly similar to Homo sapiens aldehyde dehydrogenase 3 family, member B1 (ALDH3B1),mRNA

Organism: Homo sapiens
EC: 1.2.1.28, 1.2.1.5, 1.2.1.7, 1.2.1.48
General function: Involved in oxidoreductase activity
Specific function: Oxidizes medium and long chain saturated and unsaturated aldehydes. Metabolizes also benzaldehyde. Low activity towards acetaldehyde and 3,4-dihydroxyphenylacetaldehyde. May not metabolize short chain aldehydes. May use both NADP(+) and NAD(+) as cofactors. May have a protective role against the cytotoxicity induced by lipid peroxidation.
Domains: Aldedh (PF00171)

Reactions
An aldehyde + NAD(P)(+) + Water = a carboxylate + NAD(P)H (experimental data)
reaction R00711 (experimental data)
reaction R00904 (experimental data)
reaction R02536 (experimental data)
reaction R02537 (experimental data)
reaction R02695 (experimental data)
reaction R02697 (experimental data)
reaction R03300 (experimental data)
reaction R03302 (experimental data)
reaction R04882 (experimental data)
reaction R04883 (experimental data)
reaction R04888 (experimental data)
reaction R04889 (experimental data)
reaction R04891 (experimental data)
reaction R04892 (experimental data)
reaction R04996 (experimental data)
reaction R07104 (experimental data)
reaction R08282 (experimental data)
reaction R08283 (experimental data)
reaction R08307 (experimental data)

Associated metabolites
NAD; p-Hydroxyphenylacetic acid; Acetic acid; Homovanillic acid; Phenylacetic acid; NADP; NADPH; Vanillylmandelic acid; Acetaldehyde; 3,4-Dihydroxybenzeneacetic acid; NADH; Water; Methylimidazoleacetic acid; 3,4-Dihydroxyphenylacetaldehyde; 3-Methoxy-4-hydroxyphenylglycolaldehyde; Methylimidazole acetaldehyde; Homovanillin; Phenylacetaldehyde; 3,4-Dihydroxymandelaldehyde; Hydrogen Ion; 3-Aminopropionaldehyde; beta-Alanine; 4-Hydroxyphenylacetaldehyde; 3,4-Dihydroxymandelic acid; Chloral hydrate; Trichloroacetic acid; Aldophosphamide; Carboxyphosphamide; 3-Carbamoyl-2-phenylpropionaldehyde; 3-Carbamoyl-2-phenylpropionic acid

Pathways
beta-Alanine metabolism (map00410); Chemical carcinogenesis - DNA adducts (map05204); Drug metabolism - cytochrome P450 (map00982); ethanol degradation; Glycolysis / Gluconeogenesis (map00010); Histidine metabolism (map00340); Metabolism of xenobiotics by cytochrome P450 (map00980); Phenylalanine metabolism (map00360); Tyrosine metabolism (map00350)

Gene Ontology
Biological process: lipid metabolic process; aldehyde catabolic process; alcohol metabolic process; cellular response to oxidative stress; ethanol catabolic process
Cellular component: cytoplasm
Function: oxidoreductase activity; catalytic activity; aldehyde dehydrogenase [nad(p)+] activity; oxidoreductase activity, acting on the aldehyde or oxo group of donors, nad or nadp as acceptor; oxidoreductase activity, acting on the aldehyde or oxo group of donors
Molecular function: aldehyde dehydrogenase [NAD(P)+] activity; 3-chloroallyl aldehyde dehydrogenase activity
Process: oxidation reduction; cellular aldehyde metabolic process; cellular metabolic process; metabolic process

References
PMID 15489334, PMID 18187866, PMID 7828891, PMID 17382292